Maltose
Salmo salar, Comparative Toxicogenomics Database, MeSH D008320

Effects on cell and tissue processes:
- [Dichlorodiphenyl Dichloroethylene affects cellular carbohydrate metabolic process] which results in decreased abundance of Maltose, in Hepatocytes, Cells, Cultured (PMID 29148584)
- [Chlorpyrifos results in decreased glycogen metabolic process] which results in decreased abundance of Maltose, in Hepatocytes (PMID 31536758)
